Caption: Proposed mechanism for FTY720-stimulated β-cell regeneration in vivo. S1P signaling is a core component of the adiponectin-mediated pleiotropic actions (). Binding of adiponectin to its receptors enhances deacylation of ceramide to sphingosine, which can then be phosphorylated to form S1P (). FTY720, a structural analog of sphingosine, is phosphorylated in vivo to form FTY720-P (). Inside-out signaling of S1P/FTY720-P via S1P receptors activates the PI3K/Akt pathway, which leads to up-regulation of PDX-1 and cyclin D3 and down-regulation of p57KIP2, and subsequently β-cell regeneration in vivo. FTY720 also promotes cell survival through activation of PI3K/Akt () and expression of Bcl-2 and Bcl-xL. In addition, S1P receptor signaling plays a key role in adiponectin-mediated AMP-activated protein kinase activation, which is important for mitochondrial biogenesis and β-cell survival (). Thus, FTY720 acts on an intrinsic pathway that is physiologically important for β-cell regeneration and survival under metabolic stress. Sph, sphingosine; S1PRs, S1P receptors; AdipoR, adiponectin receptors.
Paper: FTY720 Normalizes Hyperglycemia by Stimulating β-Cell in Vivo Regeneration in db/db Mice through Regulation of Cyclin D3 and p57KIP2. Zhengshan Zhao, et al. J Biol Chem. 2012 Feb 17;287(8):5562-5573. PMC3285331, FIGURE 11
Pathway figure: Proposed mechanism for FTY720-stimulated Beta-cell regeneration in vivo
